Organism: Homo sapiens
Source: HumanCyc 17.1

Reaction steps:
1. H+ + NADPH + methylglyoxal => acetol + NADP+ (EC 1.1.1.-)
   enzyme: acetol monooxygenase, encoded by CYP2E1; located in endoplasmic reticulum membrane; evidence: experimental, PMID 8627510. Note: Cytochrome P450 enzymes comprise a ubiquitous superfamily of heme proteins that oxidatively metabolize a wide variety of endogenous and exogenous compounds [PMID 8845856]. In mammals, the P450s have evolved to become the primary interface for the metabolism of drugs and other xenobiotics [PMID 12387968]. P450 2E1 is one of the most conserved xenobiotic metabolizing P450s in mammals [PMID 15579107] and its substrates include acetone and ethanol, which are also two of its prominent inducers. This protein, which is localizes to the endoplasmic reticulum membrane, is also induced by the diabetic state and by starvation. Some exogenous substrates known to be metabolzied by P450 2E1 include benzene, carbon tetrachloride, ethylene glycol, and nitrosamines, which are premutagens found in cigarette smoke. Due to its many substrates, this enzyme may be involved in such varied processes as gluconeogenesis, hepatic cirrhosis, diabetes, and cancer [PMID 11125071]. The human gene has been isolated and sequenced [PMID 3233219] and several alleles have been described [PMID 9058590, 9918138], The protein has been purified from liver [PMID 3675576, 2587619] and a recombinant protein has been characterized [PMID 8031147]. The protein contains ferric iron, and is stimulated by the presence of cytochrome b [PMID 8031147].
   enzyme: Aldo-keto reductase family 1 member B10, encoded by AKR1B10
   enzyme: methylglyoxal reductase, encoded by AKR1B1; located in extracellular region; evidence: experimental, PMID 1537826. Note: The best substrate was methylglyoxal (kcat = 142 min^-1, kcat/Km = 1.8 x 10^7 M^-1 min^-1). The aldose reductase-catalyzed reduction of methylglyoxal produces 95% acetol and 5% D-lactaldehyde [PMID 1537826]. There are several types of aldose reductases in mammals. This particular enzyme has been purified from human placenta, and its substrate specificity towards trioses, triose phosphates, and related three-carbon aldehydes and ketones was evaluated [PMID 1537826]. The enzyme was able to catalyze the NADPH-dependent reduction of all of the substrates used in the assay.
2. H+ + acetol + NADH <=> NAD+ + (S)-propane-1,2-diol
   enzyme: Aldo-keto reductase family 1 member B10, encoded by AKR1B10
   enzyme: L-1,2-propanediol reductase, encoded by AKR1B1; located in extracellular region; evidence: experimental, PMID 1537826. Note: Acetol is a substrate of human aldose reductase, and the single product of this reaction is the L-specific isomer, (S)-propane-1,2-diol. The enzyme is much less efficient with acetol than with methylglyoxal. The Km for acetol is large (2.2 mmol), kcat = 73 min^-1, and kcat/Km = 3.4 x 10^4 M^-1 min^-1).. There are several types of aldose reductases in mammals. This particular enzyme has been purified from human placenta, and its substrate specificity towards trioses, triose phosphates, and related three-carbon aldehydes and ketones was evaluated [PMID 1537826]. The enzyme was able to catalyze the NADPH-dependent reduction of all of the substrates used in the assay.

Genes (3): CYP2E1, AKR1B10, AKR1B1

Pathway name: methylglyoxal degradation III

Identifier: PWY-5453
Pathway class: Methylglyoxal Detoxification
Evidence: computational, experimental
References: PMID 16077126

Summary:
General Background Methylglyoxal is produced in small amounts during glycolysis (via glycerone phosphate), fatty acid metabolism (via acetone), and protein metabolism (via aminoacetone). Methylglyoxal is highly toxic, most likely as a result of its interaction with protein side chains (see [PMID 10597025] for a review). There are several pathways for the detoxification of methylglyoxal, based on different enzymes that are able to convert methylglyoxal to less toxic compounds. These enzymes include glyoxalase enzymes, methylglyoxal reductases, aldose reductases, aldehyde reductases and methylglyoxal dehydrogenases. About This Pathway In this pathway, methylglyoxal is reduced to acetol by the action of various enymes possessing L-glyceraldehyde 3-phosphate reductase activity. Most of the enzymes that have been characterized with this activity belong to the family of NADPH-dependent aldo-keto reductases (AKRs). For example, the human aldose reductase (EC 1.1.1.21) and aldehyde reductase (EC 1.1.1.2) are both capable of reducing methylglyoxal to acetol [PMID 1537826]. Prolonged incubations of E. coli cell-free extracts with methylglyoxal resulted in conversion of acetol to (S)-propane-1,2-diol [PMID 16077126]. The enzyme proposed to catalyze this reaction is D-aminopropanol dehydrogenase / glycerol dehydrogenase [PMID 6183251, 3920199]. In bacteria (S)-propane-1,2-diol is a dead-end metabolite and exits the cell rapidly [PMID 2644239]. The same reaction has also been observed in mammalian systems, where it is catalyzed by aldose reductase [PMID 1537826]. In mammals (S)-propane-1,2-diol is metabolized in the liver to L-lactate [PMID 1537826].
